Operon: yeiW
Species: Escherichia coli K-12 MG1655
Database: RegulonDB 14.5
Location: 2265041-2265295, reverse strand
Promoter sequences: the transcription start is the capital letter

Genes in order:
1. yeiW (b4502): putative metal-chelating domain-containing protein YeiW

Transcription units:
- yeiW, from promoter yeiWp, start -35 from yeiW, sequence ctttcgggcaagtggtattcgcacttttgctggtgcaaaaaaggtggtactgtgcgcgctCatcaatccggtggttaacct; activated by CRP-cyclic-AMP. Weak evidence.
